NOP10: innate immunity interactions
Curated in InnateDB. Organism: Homo sapiens.

- BMI1 physically associates with NOP10 (physical association). coimmunoprecipitation, epithelial cell, prostate gland, PMID 24457600